Organism: Homo sapiens
Source: UniProt keyword, keyword

Members (13):
1. 113, ERVK-10, ERVK-11, ERVK-18, ERVK-19, ERVK-25, ERVK-6, ERVK-7, ERVK-8, ERVK-9, HERVK, O00370, TERT

Category: RNA-directed DNA polymerase